Type: protein
Organism: Homo sapiens

Curated causal relations that act on it:
- PRKCA (Protein kinase C alpha type) up-regulates the activity of [this protein] by phosphorylation at Thr297 (ACGRTTEtEKVQEFQ).
  Evidence (PMID 16087181; in vitro): In deletion mutant analyses of potential phosphorylation sites in RLIP76, we identified T297 and S509 as targets for phosphorylation by PKCalpha. Phosphorylation at T297 increased doxorubicin (DOX)-transport activity approximately 2-fold for RLIP76 purified from recombinant source

Regulated entity: RALBP1
Identifier: Q15311
Protein name: RalA-binding protein 1